# ERLIN2
Organism: Homo sapiens

Complexes listed under this subunit:
Erlin: ERLIN1, ERLIN2 [ComplexPortal, SIGNOR, hu.MAP2; PMID 19240031, 14755292, 34572057]